SUMOylation and Major Depressive Disorder
SUMOylation and Major Depressive Disorder. Seok-Won Jeoung, et al. Int J Mol Sci. 2022 Jul;23(14):8023. PMC9316168, F2

SUMOylation in the neuron. SUMOylation plays an integral function in signal transduction. α-amino-3-hydroxy-5-methyl-4-isoxazolepropionic acid receptors (AMPARs) are required for proper synaptic transmission. Although AMPARs are not directly SUMOylated, SUMOylation is required for proper AMPAR trafficking by Arc proteins. N-methyl-D-aspartate receptor (NMDAR) stimulation causes SUMOylation of neuronal nitric oxides synthase (nNOS), which allows signal relay from the nNOS-NO pathway to the extracellular signal-regulated kinase (ERK) pathway. Prevention of nNOS SUMOylation blocks ERK1/2 signaling. Ras SUMOylation is required for signal transduction through the Ras/Raf/MEK/ERK cascade. cAMP response element-binding protein (CREB) SUMOylation increases brain-derived neurotrophic factor (BDNF) levels. BDNF-TrkB signaling activates CREB binding through the ERK pathway. BDNF-TrkB regulates PIAS3 translocation from the nucleus to the dendrites. Downstream of BDNF-TrkB signaling is the P13K-Akt pathway. Akt is SUMOylated at two lysine residues, leading to an increase in Akt activity.

Text mining of the figure suggests these Mus musculus genes: Arc, ras, Bdnf
